sll (ZFIN:ZDB-GENE-070117-2329)
GO-CAM causal activity model. Organism: Danio rerio.

Annotated activities:
- ZDB-GENE-070117-2329 acts causally upstream of or within developmental pigmentation [mutant phenotype: PMID 9007256]
- ZDB-GENE-070117-2329 acts causally upstream of or within eye pigmentation [mutant phenotype: PMID 9007256]